ANKRD34A (ankyrin repeat domain 34A)
Signalling relations curated in SPIKE. Organism: Homo sapiens.

- Interacts with: IER3IP1 (Y2H) [PMID 16169070, 17145710]